Equation: salicylate + holo-[ACP] + ATP = salicyl-[ACP] + AMP + diphosphate
Participants:
- salicylate: CHEBI:30762; formula C7H5O3, charge -1; SMILES O=C([O-])c1ccccc1O
- holo-[ACP]: GENERIC:9685; reactive part O-(pantetheine-4'-phosphoryl)-L-serine residue (CHEBI:64479)
- ATP [ATP(4−)]: CHEBI:30616; formula C10H12N5O13P3, charge -4; SMILES Nc1ncnc2c1ncn2[C@@H]1O[C@H](COP(=O)([O-])OP(=O)([O-])OP(=O)([O-])[O-])[C@@H](O)[C@H]1O
- salicyl-[ACP]: GENERIC:19022; reactive part O-(S-salicylpantetheine-4'-phosphoryl)-L-serine residue (CHEBI:86464)
- AMP [adenosine 5'-monophosphate(2−)]: CHEBI:456215; formula C10H12N5O7P, charge -2; SMILES Nc1ncnc2c1ncn2[C@@H]1O[C@H](COP(=O)([O-])[O-])[C@@H](O)[C@H]1O
- diphosphate [diphosphate(3−)]: CHEBI:33019; formula HO7P2, charge -3; SMILES O=P([O-])([O-])OP(=O)([O-])O
Reaction SMILES (left to right): O=C([O-])C1=C(O)C=CC=C1.*N[C@@H](COP(=O)([O-])OCC(C)(C)[C@@H](O)C(=O)NCCC(=O)NCCS)C(*)=O.NC1=NC=NC2=C1N=CN2[C@@H]1O[C@H](COP(=O)([O-])OP(=O)([O-])OP(=O)([O-])[O-])[C@@H](O)[C@H]1O>>*N[C@@H](COP(=O)([O-])OCC(C)(C)[C@@H](O)C(=O)NCCC(=O)NCCSC(=O)C1=C(O)C=CC=C1)C(*)=O.NC1=NC=NC2=C1N=CN2[C@@H]1O[C@H](COP(=O)([O-])[O-])[C@@H](O)[C@H]1O.O=P([O-])([O-])OP(=O)([O-])O
Status: approved, chemically balanced.
Specific form of: a carboxylate + ATP + CoA = an acyl-CoA + AMP + diphosphate (RHEA:24336)

Enzymes curated in Swiss-Prot (3 proteins, 3 organisms):
- Pseudomonas aeruginosa (strain UCBPP-PA14): pchD (A0A0H2ZF83; physiological direction left-to-right; experimental; PMID:10555976)
- Pseudomonas entomophila (strain DSM 28517 / CCUG 61470 / CECT 7985 / L48): pmsE (Q1IAK8; physiological direction left-to-right; experimental; PMID:18710233)
- Pseudomonas aeruginosa (strain ATCC 15692 / DSM 22644 / CIP 104116 / JCM 14847 / LMG 12228 / 1C / PRS 101 / PAO1): pchD (Q9HWG3; physiological direction left-to-right; by similarity)

Literature: PMID:18710233, PMID:10555976

Enzyme classification: EC 6.2.1.61, salicylate--[aryl-carrier protein] ligase
Cross-references: MetaCyc RXN-19440; MetaCyc RXN-19444; MetaCyc RXN-19470; KEGG R12805
Comment: Multi-step reaction: RHEA:46704 + RHEA:46708
Rhea entry RHEA:61648.
